MNXR158704: Enoyl Coenzyme A Hydratase

Reaction: 10 NADH + 11 acetyl-CoA + 6 FADH2 + 22 H(+) = 6 FAD + 10 CoA + All-cis-10,13,16,19-docosatetraenoyl-CoA + 10 NAD(+) + 10 H2O
Mass and charge balanced.
Compounds:
- NADH (MNXM10; chebi:57945), C21H27N7O14P2, charge -2, SMILES NC(=O)C1=CN([C@@H]2O[C@H](COP(=O)([O-])OP(=O)([O-])OC[C@H]3O[C@@H](N4C=NC5=C4N=CN=C5N)[C@H](O)[C@@H]3O)[C@@H](O)[C@H]2O)C=CC1
- acetyl-CoA (MNXM1104266; chebi:57288), C23H34N7O17P3S, charge -4, SMILES CC(=O)SCCNC(=O)CCNC(=O)[C@H](O)C(C)(C)COP(=O)([O-])OP(=O)([O-])OC[C@H]1O[C@@H](N2C=NC3=C2N=CN=C3N)[C@H](O)[C@@H]1OP(=O)([O-])[O-]
- FADH2 (MNXM1105762; chebi:58307), C27H33N9O15P2, charge -2, SMILES CC1=CC2=C(C=C1C)N(C[C@H](O)[C@H](O)[C@H](O)COP(=O)([O-])OP(=O)([O-])OC[C@H]1O[C@@H](N3C=NC4=C3N=CN=C4N)[C@H](O)[C@@H]1O)C1=C(N2)C(=O)NC(=O)N1
- H(+) (MNXM1; mnx:PROTON), H, charge 1, SMILES [H+]
- FAD (MNXM1364149; chebi:57692), C27H33N9O15P2, charge 0, SMILES CC1=CC2=C(C=C1C)N(C[C@H](O)[C@H](O)[C@H](O)COP(=O)(O)OP(=O)(O)OC[C@H]1O[C@@H](N3C=NC4=C3N=CN=C4N)[C@H](O)[C@@H]1O)C1=NC(=O)NC(=O)C1=N2
- CoA (MNXM727276; chebi:57287), C21H32N7O16P3S, charge -4, SMILES CC(C)(COP(=O)([O-])OP(=O)([O-])OC[C@H]1O[C@@H](N2C=NC3=C2N=CN=C3N)[C@H](O)[C@@H]1OP(=O)([O-])[O-])[C@@H](O)C(=O)NCCC(=O)NCCS
- All-cis-10,13,16,19-docosatetraenoyl-CoA (MNXM731010; biggM:CE4854), C43H66N7O17P3S, charge -4, SMILES CC/C=C\C/C=C\C/C=C\C/C=C\CCCCCCCCC(=O)SCCNC(=O)CCNC(=O)C(O)C(C)(C)COP(=O)([O-])OP(=O)([O-])OCC1O[C@H](N2C=NC3=C2N=CN=C3N)C(O)C1OP(=O)([O-])[O-]
- NAD(+) (MNXM8; chebi:57540), C21H26N7O14P2, charge -1, SMILES NC(=O)C1=CC=C[N+]([C@@H]2O[C@H](COP(=O)([O-])OP(=O)([O-])OC[C@H]3O[C@@H](N4C=NC5=C4N=CN=C5N)[C@H](O)[C@@H]3O)[C@@H](O)[C@H]2O)=C1
- H2O (WATER; mnx:WATER), H2O, charge 0, SMILES [H]O[H]

The same reaction in each source database:
- BiGG HMR_3433 (Enoyl Coenzyme A Hydratase): 11 Acetyl-CoA + 6 Flavin adenine dinucleotide reduced + 10 H+ + 10 Nicotinamide adenine dinucleotide - reduced = 10 Coenzyme A + 6 Flavin adenine dinucleotide oxidized + 10 H2O H2O + 10 Nicotinamide adenine dinucleotide + All-cis-10,13,16,19-docosatetraenoyl-CoA
